A logical model


Species
- ECMicroenv: levels 0-1; fixed
- DNAdamage: levels 0-1; fixed
- Metastasis: levels 0-1. EMT is required  Anoikis should be avoided; also apoptosis  cell cycle inhibits metastasis: over expression of cell cycle genes is poor outcome: occurrence of metastasis PMID:15899795
- Migration: levels 0-1. - AKT2 induces beta integrins -> migration  PMID:12517798  - Inhibition of AKT2 compromises migration  PMID:23165443  -AKT1 inhibits migration through NFAT inhibition  PMID:17332325, 18281467  -AKT1 inhibits migration through palladin  PMID:20471940  -ERK stimulates migration through  cofilin  PMID:24217646  -miR200 inhibits migration through targeting fibronectin1  PMID:21501518  - Enhanced ERK activation is necessary for migration induced by Akt1 down- regulation  PMID:16365168
- Invasion: levels 0-1. - TGF-b induces MMP-2 and MMP-9 expresion but requires p38 MapK for this PMID:15492828, 22614218  - CTNNB1 induces transcription of MMPs see survival map  - Shown that p38 MapK induces MMP transcription (AP-1 binding sites in promoter) and TGFbeta is required PMID:24464212  - N-cadherin is required for TGFbeta induced invasion PMID:15331629
- EMT: levels 0-1. EMT=absence of epithelial markers and presence of mesenchymal markers:known as full EMT; single cell movement  PMID:21412939, 21740232, 17344479
- Apoptosis: levels 0-1. -p53 => anoikis PMID:23388179  -Akt1 =| anoikis PMID:15299029  -p63 =| anoikis via integrin beta4 PMID:16715076  -miR34 => apoptosis  (by inhibiting anti-apoptotic gene BCL2) PMID:21706478  -miR200 =| XIAP PMID:21993663  -ERK inhibits apoptosis through Bcl2, Bcl-XL and Mcl-1 PMID:23085856  -Zeb2 =| apoptosis PMID:19706487
- CellCycleArrest: levels 0-1. - miR34 inhibits cell cycle progression by inhibiting Cyclin D1 activity. PMID:22113133  -miR203 inhibits cell cycle by targeting CDK6 PMID:19843643  -miR200 -| CCNE2 PMID: 22183793  Only Akt1 is required for proliferation 16982699  Zeb2 =| CyclinD PMID:19706487  ERK activates proliferation  PMID:24217646  miR34 => cell cycle (E2F genes) PMID:21706478
- GF: levels 0-1
- TGFbeta: levels 0-1. - miR203 -| smad4: transcriptional component of the TGF-b pathway PMID: 19843643  - miR200 -|Smad2 and 3 PMID: 23492772,  - CTNNB1 -> Bambi -| TGF-b PMID:14660579)
- p21: levels 0-1. p63 => p21 Murray‑Zmijewski F, Lane DP, Bourdon JC. p53/p63/p73 isoforms: an orchestra of isoforms to harmonise cell differentiation and response to stress. Cell Death Differ 2006; 13(6):962‑972.  - TP53 => CellCycleArrest p53->Apoptosis by binding of several Bcl-2 family proteins leading to changed permeability of the mitochondrial membrane  p53->apotosis by binding to pro- anti-apoptotitc BCL-2 family thereby modulating their function towards initiation of apoptosis p53->Puma and NOXA->apoptosis transcriptionally  p53 induces expression of pro-apoptotic genes  with higher levels than p63/73.
- CDH1: levels 0-1. - AKT1 down-regulation repressed cdh1 expression  PMID:16365168  - Snai1 inhibits Cdh1 but requires Akt2 for it  PMID:22158034  -AKT2 -> Dab2 -| Cdh1  PMID:22796940  -AKT2 require Snai1 to inhibit Cdh1  PMID:22158034  - Synergistic effect of Zeb1 & Snai2 on repression CDH1  PMID:21593765  - Zeb1 and Zeb2 are required to collaborate with Snai2 to repress CDH1  PMID:21199805  - Twist1 and Snai1 cooperation to repress cdh1  PMID:22332917
- CDH2: levels 0-1. - Twist activates transcription of CDH2 PMID:22945800  - shSnai2 has no effect on CDH2 gene expression PMID:22332917  -AKT1 down-regulation enhanced cdh2 expression PMID:16365168
- VIM: levels 0-1. - AKT&->VIM by phosphorylating it, thereby blocking degradation PMID:21686283	  - CTNNB1->VIM PMID:12750294	  - ZEB2-> Vim transcriptionally PMID:17719575, 23143680  - Snai2 not involved for VIM expression PMID:21199805	  - Twist1 not involved for VIM expression PMID:22006115	  - Notch =| Vimentin shown in double mutant Notch1 up APC down mutant compared to APC down mutant 22863622  - AKT2 -> vim increasing its mRNA stability / increasing efficiency of RNA translation PMID:20109457, 16365168  - p38_MAPK inhibition increased expression of vimentin PMID:21098640
- TWIST1: levels 0-1. - NICD->Twist1  transcriptionally   PMID:22581828  - CTNNB1->Twist1   transcriptionally  PMID:20182623  - Snai1->Twist1  post-transcriptionally (increased protein stability) ? PMID:21317430  - AKT => Twist1 by phosphorylation and stabilization  PMID: 20400976
- SNAI1: levels 0-1. - NICD->Snai1  PMID:18427106  - Twist1->Snai1  PMID:21199805  - AKT->Snai1  transcriptional  PMID:22332917  - miR203-|Snai1  PMID:22514743  - miR34-| Snai1 PMID:22134354  - p53-|Snai1  via complex formation with mdm2  PMID:20385133  -CTNNB1 -> miR-30e -| Snai1 PMID:20372961, PMID:21633953
- SNAI2: levels 0-1. Snai2 alone cannot induce EMT  PMID: 21199805  - Twist1->Snai2  transcriptionally  PMID:21199805	  - b-catenin->Wnt pathway->Snai2  PMID:16179074	  - NICD->Snai2  transcriptionally  PMID:17984306, 18663143  - miR200-|Snai2  PMID:22370643	  - p53-|Snai2  via mdm2  PMID:19448627	  - miR203 -| Snai2 PMID:23354685
- ZEB1: levels 0-1. - Snai1 and Twist1 coorperate to activate transcription of Zeb1  PMID:21317430	  - Snai2 -> Zeb1  PMID:21593765, 21593765  - b-catenin->WNT_Act->Zeb1  PMID:22080605	  - miR200-|Zeb1	  PMID:22753312, 22514743  - NICD => Zeb1 PMID: 21463919
- ZEB2: levels 0-1. - Snai1 -> Zeb2  expression via alternative processing of its mRNA	  PMID:18347095	  - Twist1 & Snai2 cooperate to activate transcription of Zeb2  PMID:21199805	  - miR200 -| Zeb2  PMID:22514743,22753312  - miR203-|Zeb2  PMID:22514743, 21159887  - NICD => Zeb2 PMID: 21463919
- AKT1: levels 0-1. AKT seems to be needed for EMT  - NICD => AKT NICD activates AKT via inhibition of PTEN through HES1 expression  PMID:19609265  - CTNNB1 => AKT WNT-signaling leads to expression of HES1; HES1 inhibits PTEN transcription which inhibits AKT activation  PMID:21205878  b-catenin/TCF4 -complex->AKT1 gene expression  PMID:21720709  - TP53 =| AKT TP53 inhibits AKT through transcription of PTEN which inhibits AKT activation  PMID:18172008  miR34 =| Akt-P mir34 inhibits Akt activation PMID:22419847  TGFbeta => Akt1 through p38 MapK PMID:14576166  - Cdh2 can polymerise FGFR thereby activating the recept
- DKK1: levels 0-1. DKK1 is able to induce apoptosis through JNK (independently of WNT pathway) PMID: 17141200  CTNNB1 => DKK1 PMID:
- CTNNB1: levels 0-1. CTNNB1 stands for CTNNB1 nuclear in the model (thus activating transcription form)  - NICD->DKK-|WNT-signaling. PMID:17143565 DKK1 is methylated in colon cancer => need to be mutated (DKK1=0) when simulating colon cancer PMID: 21953410  - AKT =| CTNNB1 or AKT => CTNNB1 PMID: ??? Phosphorylation of β-Catenin in the cytosol by AKT Promotes β-Catenin Transcriptional Activity, Fang et al. PMID: 17287208 Akt1 phosphorylates  β-Catenin in the nucleus and this leads to export of  β-Catenin to the cytosol PMID:19158508  - CDH1-| WNT-signaling by forming complex with b-catenin  PMID:22007144, 20173740
- NICD: levels 0-1. NICD = Notch1  Not included: WNT_Act ->Notch2  PMID:21437251	 		 - p53-|PSEN->NICD p53 down-regulates PSEN which is required for cleavage of the intracellular domain of the Notch receptor (NICD)  PMID:19609265		p  - p63->Notch  Not included in the model. It has been described that p63 can induce Notch expression, however this has only been demonstrated in developing keratinocytes and in mature keratinocytes no observation of p63 inducing Notch has been seen  PMID:19609265	 		 - CTNNB1, p63 and p73->Jag->NICD only in neighbouring cells.  Not included in the model because this model represents a
- p63: levels 0-1. - Notch inhibits p63   PMID:19609265, 22041817, 22399351  - Akt inhibits p63 via mdm2  PMID:19609265, 21088494  - p53 inhibits p63 via mdm2  PMID:20399660 ,14707283  - miR203 =| p63  PMID:18311128, 18483491
- p53: levels 0-1. - NICD => TP53  Not included in the model because cell type dependent (keratinocytes: PMID...)  - p73 represses P53 transcription and/or by binding to p53 or by activation mdm2 expression PMID:21216303, 11245471  - Snai2 inhibits p53 expression  PMID:17344479	  - AKT1 inhibits p53 via MDM2 PMID:19609265	  - AKT2 inhibits p53 via MDMD2 PMID:19079138  -CTNNB1 => TP53 at protein level partially through inhibiting mdm2 PMID:10357817  and through p14ARF PMID:15111320  -NICD => myc => p14ARF=>p53 PMID: 22022427, 15838523  -mir34a =| sirt1 =| p53 PMID:21278451  - p38 => TP53 Activated p38 phosphoryla
- p73: levels 0-1. - p53 inhibit p73 expression  PMID:15254416	  - AKT1  inhibits p73 via mdm2  PMID:19609265,21093410  - Zeb1 -| p73 expression  PMID:15254416
- miR200: levels 0-1. - p53 activates transcription of miR200c  PMID:22332917  - p63 and p73 activate transcription of miR200 family  PMID:21917857  - Zeb1 and Zeb2 inhibit expression of miR200  PMID:22514743, 22753312  - Snai1 and Snai2 inhibit expression of miR200  PMID:22514743  -AKT2 inhibits miR200  PMID:19825827, 11866432
- miR203: levels 0-1. - p53 activates transcription of miR203 in keratinocytes  PMID:20702634  -Snai1 inhibits expression of miR203  PMID:21159887  - Zeb1 and Zeb2 inhibit expression of miR203  PMID:22514743
- miR34: levels 0-1. - miR34 is a p53 target gene  PMID:17554199, 22024162  - Snai1 and Zeb1 regulate miR34 expression  PMID:22134354	  - p63 represses miR34  PMID:20090763	  -p63 inhibits migration by inhibiting formation of lamellipodia PMID:23913939, 21760596  - p73 induces gene transcription miR34  PMID:22160706	  -AKT1 inhibits miR34 PMID:19825827  -AKT2 induces mir34 PMID:19825827
- AKT2: levels 0-1. - Twist induces AKT2 transcription PMID:17332325, 18281467  - knock down of Akt1 increases AKT2 PMID:19825827  - miR203 inhibits AKT2 PMID:21354697   - miR34 inhibits AKT2 PMID:23147995  - TGFbeta activates PI3K through association of its receptors with p85 subunit (PI3K) PMID:15657037  - Cdh2 can polymerise FGFR thereby activating the receptors leading to activation of AKT1 & AKT2 PMID:23975425  - P53 inhibits AKT2 through PTEN  - E-cadherin inhibits ligand binding to EGFR at high cell densities     PMID:18726070
- ERK: levels 0-1. - TGFbeta activates ERK PMID:22614218, 22880011  - Chd2 can activates ERK via FGFR polymerisation PMID:23975425  - AKT1 inhibits ERK signaling PMID:16365168, 16618711 Rommel et al., 1999; Zimmermann and Moelling, 1999  - NICD -> HES1 -| DUSP1/6 -| pERK PMID: 24509876
- SMAD: levels 0-1

Logical rules
- Metastasis: level 1 if Migration; otherwise 0
   inputs: Migration (activates)
- Migration: level 1 if VIM and AKT2 and ERK and not miR200 and not AKT1 and EMT and Invasion and not p63; otherwise 0
   inputs: AKT2 (activates), miR200 (inhibits), ERK (activates), EMT (activates), AKT1 (inhibits), Invasion (activates), p63 (inhibits), VIM (activates)
- Invasion: level 1 if (SMAD and CDH2) or CTNNB1; otherwise 0
   inputs: CDH2 (activates), SMAD (activates), CTNNB1 (activates)
- EMT: level 1 if CDH2 and not CDH1; otherwise 0
   inputs: CDH2 (activates), CDH1 (inhibits)
- Apoptosis: level 1 if (p53 or p63 or p73 or miR200 or miR34) and not ZEB2 and not AKT1 and not ERK; otherwise 0
   inputs: p53 (activates), p73 (activates), ZEB2 (inhibits), miR200 (activates), ERK (inhibits), AKT1 (inhibits), p63 (activates), miR34 (activates)
- CellCycleArrest: level 1 if (miR203 or miR200 or miR34 or ZEB2 or p21) and not AKT1; otherwise 0
   inputs: ZEB2 (activates), miR200 (activates), AKT1 (inhibits), miR34 (activates), miR203 (activates), p21 (activates)
- GF: level 1 if not CDH1 and (GF or CDH2); otherwise 0
   inputs: CDH2 (activates), GF (activates), CDH1 (inhibits)
- TGFbeta: level 1 if (ECMicroenv or NICD) and not CTNNB1; otherwise 0
   inputs: NICD (activates), ECMicroenv (activates), CTNNB1 (inhibits)
- p21: level 1 if ((SMAD and NICD) or p63 or p53 or p73 or AKT2) and not (AKT1 or ERK); otherwise 0
   inputs: p53 (activates), AKT2 (activates), p73 (activates), NICD (activates), ERK (inhibits), AKT1 (inhibits), p63 (activates), SMAD (activates)
- CDH1: level 1 if not TWIST1 and not SNAI2 and not ZEB1 and not ZEB2 and not SNAI1 and not AKT2; otherwise 0
   inputs: AKT2 (inhibits), ZEB2 (inhibits), SNAI1 (inhibits), ZEB1 (inhibits), TWIST1 (inhibits), SNAI2 (inhibits)
- CDH2: level 1 if TWIST1; otherwise 0
   inputs: TWIST1 (activates)
- VIM: level 1 if CTNNB1 or ZEB2; otherwise 0
   inputs: ZEB2 (activates), CTNNB1 (activates)
- TWIST1: level 1 if CTNNB1 or NICD or SNAI1; otherwise 0
   inputs: NICD (activates), SNAI1 (activates), CTNNB1 (activates)
- SNAI1: level 1 if (NICD or TWIST1) and not miR203 and not miR34 and not p53 and not CTNNB1; otherwise 0
   inputs: p53 (inhibits), NICD (activates), TWIST1 (activates), miR34 (inhibits), miR203 (inhibits), CTNNB1 (inhibits)
- SNAI2: level 1 if (TWIST1 or CTNNB1 or NICD) and not miR200 and not p53 and not miR203; otherwise 0
   inputs: p53 (inhibits), NICD (activates), miR200 (inhibits), TWIST1 (activates), miR203 (inhibits), CTNNB1 (activates)
- ZEB1: level 1 if ((TWIST1 and SNAI1) or CTNNB1 or SNAI2 or NICD) and not miR200; otherwise 0
   inputs: NICD (activates), SNAI1 (activates), miR200 (inhibits), TWIST1 (activates), SNAI2 (activates), CTNNB1 (activates)
- ZEB2: level 1 if (SNAI1 or (SNAI2 and TWIST1) or NICD) and not miR200 and not miR203; otherwise 0
   inputs: NICD (activates), SNAI1 (activates), miR200 (inhibits), TWIST1 (activates), SNAI2 (activates), miR203 (inhibits)
- AKT1: level 1 if CTNNB1 and (NICD or TGFbeta or GF or CDH2) and not p53 and not miR34 and not CDH1; otherwise 0
   inputs: p53 (inhibits), CDH2 (activates), GF (activates), NICD (activates), TGFbeta (activates), CDH1 (inhibits), miR34 (inhibits), CTNNB1 (activates)
- DKK1: level 1 if CTNNB1 or NICD; otherwise 0
   inputs: NICD (activates), CTNNB1 (activates)
- CTNNB1: level 1 if not DKK1 and not p53 and not AKT1 and not miR34 and not miR200 and not CDH1 and not CDH2 and not p63; otherwise 0
   inputs: DKK1 (inhibits), p53 (inhibits), CDH2 (inhibits), miR200 (inhibits), CDH1 (inhibits), AKT1 (inhibits), p63 (inhibits), miR34 (inhibits)
- NICD: level 1 if not p53 and not p63 and not p73 and not miR200 and not miR34 and ECMicroenv; otherwise 0
   inputs: p53 (inhibits), p73 (inhibits), ECMicroenv (activates), miR200 (inhibits), p63 (inhibits), miR34 (inhibits)
- p63: level 1 if DNAdamage and not NICD and not AKT1 and not AKT2 and not p53 and not miR203; otherwise 0
   inputs: p53 (inhibits), AKT2 (inhibits), NICD (inhibits), AKT1 (inhibits), DNAdamage (activates), miR203 (inhibits)
- p53: level 1 if (DNAdamage or CTNNB1 or NICD or miR34) and not SNAI2 and not p73 and not AKT1 and not AKT2; otherwise 0
   inputs: AKT2 (inhibits), p73 (inhibits), NICD (activates), AKT1 (inhibits), SNAI2 (inhibits), miR34 (activates), DNAdamage (activates), CTNNB1 (activates)
- p73: level 1 if DNAdamage and not p53 and not ZEB1 and not AKT1 and not AKT2; otherwise 0
   inputs: p53 (inhibits), AKT2 (inhibits), ZEB1 (inhibits), AKT1 (inhibits), DNAdamage (activates)
- miR200: level 1 if (p63 or p53 or p73) and not (AKT2 or SNAI1 or SNAI2 or ZEB1 or ZEB2); otherwise 0
   inputs: p53 (activates), AKT2 (inhibits), p73 (activates), ZEB2 (inhibits), SNAI1 (inhibits), ZEB1 (inhibits), SNAI2 (inhibits), p63 (activates)
- miR203: level 1 if p53 and not (SNAI1 or ZEB1 or ZEB2); otherwise 0
   inputs: p53 (activates), ZEB2 (inhibits), SNAI1 (inhibits), ZEB1 (inhibits)
- miR34: level 1 if not (SNAI1 or ZEB1 or ZEB2) and (p53 or p73) and AKT2 and not p63 and not AKT1; otherwise 0
   inputs: p53 (activates), AKT2 (activates), p73 (activates), ZEB2 (inhibits), SNAI1 (inhibits), ZEB1 (inhibits), AKT1 (inhibits), p63 (inhibits)
- AKT2: level 1 if TWIST1 and (TGFbeta or GF or CDH2 or NICD) and not (miR203 or miR34 or p53); otherwise 0
   inputs: p53 (inhibits), CDH2 (activates), GF (activates), NICD (activates), TGFbeta (activates), TWIST1 (activates), miR34 (inhibits), miR203 (inhibits)
- ERK: level 1 if (SMAD or CDH2 or GF or NICD) and not AKT1; otherwise 0
   inputs: CDH2 (activates), GF (activates), NICD (activates), AKT1 (inhibits), SMAD (activates)
- SMAD: level 1 if TGFbeta and not miR200 and not miR203; otherwise 0
   inputs: TGFbeta (activates), miR200 (inhibits), miR203 (inhibits)

This is This_is_the_one (GINsim logical model, repository colomoto/colomoto-docker).